Reaction: 3-Dimethylallyl-4-hydroxybenzaldehyde <-> 3-Dimethylallyl-4-hydroxybenzoate (SABIO-RK)